Positive regulation of excitatory synapse assembly by Cdkl5. (Human)
GO-CAM causal activity model. Organism: Homo sapiens.

Activities:
1. protein serine/threonine kinase activity, enabled by CDKL5 [sequence similarity: GO_REF:0000024]
   input: LRRC4C [GO_REF:0000024]
   occurs in: dendritic spine [GO_REF:0000024]
   part of: positive regulation of excitatory synapse assembly [GO_REF:0000024]
   directly positively regulates (+) step 2 (LRRC4C protein-macromolecule adaptor activity) [sequence similarity: GO_REF:0000024]
2. protein-macromolecule adaptor activity, enabled by LRRC4C [sequence similarity: GO_REF:0000024]
   input: DLG4 [GO_REF:0000024]
   occurs in: dendritic spine membrane [GO_REF:0000024]
   part of: positive regulation of excitatory synapse assembly [GO_REF:0000024]
   directly positively regulates (+) step 3 (DLG4 structural constituent of postsynaptic density) [sequence similarity: GO_REF:0000024]
3. structural constituent of postsynaptic density, enabled by DLG4 [sequence similarity: GO_REF:0000024]
   occurs in: postsynaptic density [GO_REF:0000024]
   part of: positive regulation of excitatory synapse assembly [GO_REF:0000024]

Gene products: CDKL5, DLG4, LRRC4C